# Dual specificity protein phosphatase 1 (gene DUSP1, UniProt P28562, HMDBP08908, locus 5q34); also called Dual specificity protein phosphatase hVH1, MAP kinase phosphatase 1, MKP-1, Mitogen-activated protein kinase phosphatase 1, Protein-tyrosine phosphatase CL100

Organism: Homo sapiens
Type: enzyme
EC: 3.1.3.16, 3.1.3.48
Location: Cytoplasmic
General function: Involved in phosphatase activity
Specific function: Dual specificity phosphatase that dephosphorylates MAP kinase MAPK1/ERK2 on both 'Thr-183' and 'Tyr-185', regulating its activity during the meiotic cell cycle (By similarity).
Domains: Rhodanese (PF00581), DSPc (PF00782)

## Reactions
Protein tyrosine phosphate + Water = protein tyrosine + Phosphate (experimental data)
A phosphoprotein + Water = a protein + Phosphate (experimental data)

## Pathways
MAPK signaling pathway (map04010); Serotonergic synapse (map04726)

## Associated metabolites
Phosphate; Calcium; Water

## Gene Ontology
Biological process: response to cAMP; response to calcium ion; cellular response to hormone stimulus; cell cycle; response to testosterone stimulus; response to light stimulus; endoderm formation; positive regulation of apoptotic process; intracellular signal transduction; response to hydrogen peroxide; response to estradiol stimulus; regulation of apoptotic process; response to retinoic acid; response to oxidative stress; response to glucocorticoid stimulus
Cellular component: nucleoplasm
Function: phosphatase activity; phosphoric ester hydrolase activity; hydrolase activity; phosphoprotein phosphatase activity; protein tyrosine phosphatase activity; protein tyrosine/serine/threonine phosphatase activity; map kinase tyrosine/serine/threonine phosphatase activity; catalytic activity; hydrolase activity, acting on ester bonds
Molecular function: MAP kinase tyrosine/serine/threonine phosphatase activity; non-membrane spanning protein tyrosine phosphatase activity; protein tyrosine/threonine phosphatase activity
Process: dephosphorylation; phosphate metabolic process; phosphorus metabolic process; cellular metabolic process; protein amino acid dephosphorylation; metabolic process

## References
PMID 15489334, PMID 1406996, PMID 8106404